voltage-gated sodium channel type III alpha
KEGG ortholog K04836
Symbol: SCN3A, NAV1.3

## Pathways
* Taste transduction (map04742)

## Diseases
* Early infantile epileptic encephalopathy (H00606)
* Familial focal epilepsy with variable foci (H02214)

## Functional classification
* KEGG Orthology (KO) > Brite Hierarchies > Protein families: signaling and cellular processes > Ion channels
* Ion channels > Voltage-gated cation channels > Sodium channel, voltage-gated (Nav)

## Genes in model organisms
* Homo sapiens (human): SCN3A
* Mus musculus (house mouse): Scn3a
* Rattus norvegicus (rat): Scn3a

## Cross-references
* GO: 0005248
* TC: 1.A.1.10.1

## References
* Chen YH et al. Cloning, distribution and functional analysis of the type III sodium channel from human brain. Eur J Neurosci 12:4281-9 (2000) doi:10.1111/j.1460-9568.2000.01336.x
